Folic Acid (part 18 of 43)
Mus musculus, Comparative Toxicogenomics Database, MeSH D005492

- [1,2-Dimethylhydrazine co-treated with Folic Acid] results in decreased expression of HSBP1 mRNA (PMID 22206623)
- [1,2-Dimethylhydrazine co-treated with Folic Acid] results in decreased expression of HSD11B1 mRNA (PMID 22206623)
- [1,2-Dimethylhydrazine co-treated with Folic Acid] results in decreased expression of HSD17B10 mRNA (PMID 22206623)
- [1,2-Dimethylhydrazine co-treated with Folic Acid] results in decreased expression of HSD17B4 mRNA (PMID 22206623)
- [1,2-Dimethylhydrazine co-treated with Folic Acid] results in increased expression of HSD17B8 mRNA (PMID 22206623)
- [Methionine deficiency co-treated with Choline deficiency co-treated with Folic Acid deficiency] results in decreased expression of HSD3B1 mRNA (PMID 20938992)
- [Choline deficiency co-treated with Folic Acid deficiency co-treated with Methionine deficiency] results in decreased expression of HSD3B5 mRNA (PMID 29127188)
- [Choline deficiency co-treated with Folic Acid deficiency co-treated with Methionine deficiency] results in decreased expression of HSD3B6 mRNA (PMID 29127188)
- [1,2-Dimethylhydrazine co-treated with Folic Acid] results in decreased expression of HSDL2 mRNA (PMID 22206623)
- Folic Acid inhibits the reaction [1,2-Dimethylhydrazine results in increased expression of HSP90AA1 mRNA] (PMID 22206623)
- [1,2-Dimethylhydrazine co-treated with Folic Acid] results in increased expression of HSP90AB1 mRNA (PMID 22206623)
- [1,2-Dimethylhydrazine co-treated with Folic Acid] results in decreased expression of HSP90B1 mRNA (PMID 22206623)
- [Methionine deficiency co-treated with Choline deficiency co-treated with Folic Acid deficiency] results in increased methylation of HSPA12A gene (PMID 20938992)
- [1,2-Dimethylhydrazine co-treated with Folic Acid] results in decreased expression of HSPA14 mRNA (PMID 22206623)
- [Methionine deficiency co-treated with Choline deficiency co-treated with Folic Acid deficiency] results in decreased methylation of HSPA2 gene (PMID 20938992)
- Folic Acid inhibits the reaction [1,2-Dimethylhydrazine results in increased expression of HSPA4 mRNA] (PMID 22206623)
- [Methionine deficiency co-treated with Choline deficiency co-treated with Folic Acid deficiency] results in decreased methylation of HSPA4L gene (PMID 20938992)
- [Choline deficiency co-treated with Folic Acid deficiency] results in increased expression of HSPA5 protein (PMID 23439872)
- Folic Acid inhibits the reaction [1,2-Dimethylhydrazine results in increased expression of HSPA5 mRNA] (PMID 22206623)
- [Methionine deficiency co-treated with Choline deficiency co-treated with Folic Acid deficiency] results in decreased methylation of HSPA5 gene (PMID 20938992)
- [Vitamin B 6 co-treated with Vitamin B 12 co-treated with Folic Acid] inhibits the reaction [[Air Pollutants results in increased abundance of Particulate Matter] which results in increased expression of HSPA5 protein] (PMID 37263574)
- Folic Acid inhibits the reaction [1,2-Dimethylhydrazine results in increased expression of HSPA8 mRNA] (PMID 22206623)
- [Methionine deficiency co-treated with Choline deficiency co-treated with Folic Acid deficiency] results in increased methylation of HSPA8 gene (PMID 20938992)
- Folic Acid inhibits the reaction [1,2-Dimethylhydrazine results in increased expression of HSPA9 mRNA] (PMID 22206623)
- Folic Acid inhibits the reaction [1,2-Dimethylhydrazine results in increased expression of HSPBP1 mRNA] (PMID 22206623)
- Folic Acid inhibits the reaction [1,2-Dimethylhydrazine results in increased expression of HSPD1 mRNA] (PMID 22206623)
- [1,2-Dimethylhydrazine co-treated with Folic Acid] results in decreased expression of HSPE1 mRNA (PMID 22206623)
- Folic Acid inhibits the reaction [1,2-Dimethylhydrazine results in increased expression of HSPG2 mRNA] (PMID 22206623)
- Folic Acid inhibits the reaction [1,2-Dimethylhydrazine results in increased expression of HSPH1 mRNA] (PMID 22206623)
- [1,2-Dimethylhydrazine co-treated with Folic Acid] results in decreased expression of HTATSF1 mRNA (PMID 22206623)
- [Methionine deficiency co-treated with Choline deficiency co-treated with Folic Acid deficiency] results in increased methylation of HTR1B gene (PMID 20938992)
- Folic Acid inhibits the reaction [1,2-Dimethylhydrazine results in decreased expression of HTR1D mRNA] (PMID 22206623)
- [Methionine deficiency co-treated with Choline deficiency co-treated with Folic Acid deficiency] results in increased methylation of HTR7 gene (PMID 20938992)
- Folic Acid inhibits the reaction [1,2-Dimethylhydrazine results in increased expression of HTRA1 mRNA] (PMID 22206623)
- [1,2-Dimethylhydrazine co-treated with Folic Acid] results in decreased expression of HTRA2 mRNA (PMID 22206623)
- [Methionine deficiency co-treated with Choline deficiency co-treated with Folic Acid deficiency] results in increased expression of HTRA3 mRNA (PMID 20938992)
- [1,2-Dimethylhydrazine co-treated with Folic Acid] results in decreased expression of HUNK mRNA (PMID 22206623)
- [Methionine deficiency co-treated with Choline deficiency co-treated with Folic Acid deficiency] results in increased expression of HVCN1 mRNA (PMID 20938992)
- [1,2-Dimethylhydrazine co-treated with Folic Acid] results in decreased expression of HYAL2 mRNA (PMID 22206623)
- [Methionine deficiency co-treated with Choline deficiency co-treated with Folic Acid deficiency] results in decreased expression of HYAL3 mRNA (PMID 20938992)
- [Methionine deficiency co-treated with Choline deficiency co-treated with Folic Acid deficiency] results in decreased methylation of HYI gene (PMID 20938992)
- [Methionine deficiency co-treated with Choline deficiency co-treated with Folic Acid deficiency] results in decreased expression of HYOU1 mRNA (PMID 20938992)
- [Methionine deficiency co-treated with Choline deficiency co-treated with Folic Acid deficiency] results in decreased methylation of HYOU1 gene (PMID 20938992)
- [1,2-Dimethylhydrazine co-treated with Folic Acid] results in decreased expression of HYPK mRNA (PMID 22206623)
- Folic Acid inhibits the reaction [1,2-Dimethylhydrazine results in increased expression of IARS1 mRNA] (PMID 22206623)
- [Methionine deficiency co-treated with Choline deficiency co-treated with Folic Acid deficiency] results in decreased expression of IARS2 mRNA (PMID 20938992)
- [1,2-Dimethylhydrazine co-treated with Folic Acid] results in increased expression of IBTK mRNA (PMID 22206623)
- [Methionine deficiency co-treated with Choline deficiency co-treated with Folic Acid deficiency] results in increased expression of ICA1 mRNA (PMID 20938992)
- [Methionine deficiency co-treated with Choline deficiency co-treated with Folic Acid deficiency] results in decreased methylation of ICA1L gene (PMID 20938992)
- [1,2-Dimethylhydrazine co-treated with Folic Acid] results in increased expression of ICAM2 mRNA (PMID 22206623)
- [Methionine deficiency co-treated with Choline deficiency co-treated with Folic Acid deficiency] results in increased methylation of ICAM5 gene (PMID 20938992)
- [Methionine deficiency co-treated with Choline deficiency co-treated with Folic Acid deficiency] results in decreased expression of ICOS mRNA (PMID 20938992)
- [1,2-Dimethylhydrazine co-treated with Folic Acid] results in increased expression of ICOSL mRNA (PMID 22206623)
- [Methionine deficiency co-treated with Choline deficiency co-treated with Folic Acid deficiency] results in increased expression of ICOSL mRNA (PMID 20938992)
- [Methionine deficiency co-treated with Choline deficiency co-treated with Folic Acid deficiency] results in increased expression of ID1 mRNA (PMID 20938992)
- [Methionine deficiency co-treated with Choline deficiency co-treated with Folic Acid deficiency] results in increased expression of ID2 mRNA (PMID 20938992)
- Folic Acid inhibits the reaction [1,2-Dimethylhydrazine results in increased expression of ID3 mRNA] (PMID 22206623)
- [1,2-Dimethylhydrazine co-treated with Folic Acid] results in decreased expression of IDE mRNA (PMID 22206623)
- [1,2-Dimethylhydrazine co-treated with Folic Acid] results in decreased expression of IDH1 mRNA (PMID 22206623)
- [1,2-Dimethylhydrazine co-treated with Folic Acid] results in increased expression of IDH2 mRNA (PMID 22206623)
- [Methionine deficiency co-treated with Choline deficiency co-treated with Folic Acid deficiency] results in increased methylation of IDH2 gene (PMID 20938992)
- [1,2-Dimethylhydrazine co-treated with Folic Acid] results in decreased expression of IDH3A mRNA (PMID 22206623)
- [1,2-Dimethylhydrazine co-treated with Folic Acid] results in decreased expression of IDH3B mRNA (PMID 22206623)
- [1,2-Dimethylhydrazine co-treated with Folic Acid] results in decreased expression of IDH3G mRNA (PMID 22206623)
- Folic Acid inhibits the reaction [1,2-Dimethylhydrazine results in decreased expression of IDI1 mRNA] (PMID 22206623)
- [Methionine deficiency co-treated with Choline deficiency co-treated with Folic Acid deficiency] results in decreased expression of IDI1 mRNA (PMID 20938992)
- [1,2-Dimethylhydrazine co-treated with Folic Acid] results in decreased expression of IDNK mRNA (PMID 22206623)
- [1,2-Dimethylhydrazine co-treated with Folic Acid] results in increased expression of IDUA mRNA (PMID 22206623)
- [Methionine deficiency co-treated with Choline deficiency co-treated with Folic Acid deficiency] results in increased expression of IER3 mRNA (PMID 20938992)
- [1,2-Dimethylhydrazine co-treated with Folic Acid] results in decreased expression of IER3IP1 mRNA (PMID 22206623)
- [Methionine deficiency co-treated with Choline deficiency co-treated with Folic Acid deficiency] results in increased expression of IER5 mRNA (PMID 20938992)
- [Methionine deficiency co-treated with Choline deficiency co-treated with Folic Acid deficiency] results in increased expression of IER5L mRNA (PMID 20938992)
- [1,2-Dimethylhydrazine co-treated with Folic Acid] results in decreased expression of IFI202B mRNA (PMID 22206623)
- [1,2-Dimethylhydrazine co-treated with Folic Acid] results in increased expression of IFI204 mRNA (PMID 22206623)
- [1,2-Dimethylhydrazine co-treated with Folic Acid] results in decreased expression of IFI27 mRNA (PMID 22206623)
- [Methionine deficiency co-treated with Choline deficiency co-treated with Folic Acid deficiency] results in increased expression of IFI27 mRNA (PMID 20938992)
- Folic Acid inhibits the reaction [1,2-Dimethylhydrazine results in increased expression of IFI27L2A mRNA] (PMID 22206623)
- [1,2-Dimethylhydrazine co-treated with Folic Acid] results in decreased expression of IFI30 mRNA (PMID 22206623)
- [Methionine deficiency co-treated with Choline deficiency co-treated with Folic Acid deficiency] results in increased expression of IFI30 mRNA (PMID 20938992)
- Folic Acid inhibits the reaction [1,2-Dimethylhydrazine results in increased expression of IFI35 mRNA] (PMID 22206623)
- [1,2-Dimethylhydrazine co-treated with Folic Acid] results in decreased expression of IFIT1 mRNA (PMID 22206623)
- [1,2-Dimethylhydrazine co-treated with Folic Acid] results in decreased expression of IFIT1BL1 mRNA (PMID 22206623)
- [1,2-Dimethylhydrazine co-treated with Folic Acid] results in decreased expression of IFIT3 mRNA (PMID 22206623)
- [Methionine deficiency co-treated with Choline deficiency co-treated with Folic Acid deficiency] results in increased expression of IFITM1 mRNA (PMID 20938992)
- Folic Acid inhibits the reaction [1,2-Dimethylhydrazine results in increased expression of IFITM2 mRNA] (PMID 22206623)
- Folic Acid inhibits the reaction [1,2-Dimethylhydrazine results in increased expression of IFITM3 mRNA] (PMID 22206623)
- [Methionine deficiency co-treated with Choline deficiency co-treated with Folic Acid deficiency] results in increased expression of IFITM6 mRNA (PMID 20938992)
- Folic Acid inhibits the reaction [1,2-Dimethylhydrazine results in increased expression of IFITM7 mRNA] (PMID 22206623)
- [Methionine deficiency co-treated with Choline deficiency co-treated with Folic Acid deficiency] results in decreased methylation of and results in increased expression of IFNGR2 (PMID 20938992)
- [Methionine deficiency co-treated with Choline deficiency co-treated with Folic Acid deficiency] results in decreased methylation of IFNGR2 gene (PMID 20938992)
- [Methionine deficiency co-treated with Choline deficiency co-treated with Folic Acid deficiency] results in increased expression of IFNLR1 mRNA (PMID 20938992)
- [1,2-Dimethylhydrazine co-treated with Folic Acid] results in decreased expression of IFRD1 mRNA (PMID 22206623)
- [Methionine deficiency co-treated with Choline deficiency co-treated with Folic Acid deficiency] results in increased expression of IFRD1 mRNA (PMID 20938992)
- Folic Acid inhibits the reaction [1,2-Dimethylhydrazine results in increased expression of IFRD2 mRNA] (PMID 22206623)
- [1,2-Dimethylhydrazine co-treated with Folic Acid] results in decreased expression of IFT122 mRNA (PMID 22206623)
- Folic Acid inhibits the reaction [1,2-Dimethylhydrazine results in increased expression of IFT20 mRNA] (PMID 22206623)
- [1,2-Dimethylhydrazine co-treated with Folic Acid] results in decreased expression of IFT25 mRNA (PMID 22206623)
- [1,2-Dimethylhydrazine co-treated with Folic Acid] results in decreased expression of IFT27 mRNA (PMID 22206623)
- [1,2-Dimethylhydrazine co-treated with Folic Acid] results in decreased expression of IFT43 mRNA (PMID 22206623)
- [1,2-Dimethylhydrazine co-treated with Folic Acid] results in decreased expression of IFT46 mRNA (PMID 22206623)
- [1,2-Dimethylhydrazine co-treated with Folic Acid] results in increased expression of IFT52 mRNA (PMID 22206623)
- [Methionine deficiency co-treated with Choline deficiency co-treated with Folic Acid deficiency] results in increased expression of IFT56 mRNA (PMID 20938992)
- [Methionine deficiency co-treated with Choline deficiency co-treated with Folic Acid deficiency] results in increased expression of IFT57 mRNA (PMID 20938992)
- [Methionine deficiency co-treated with Choline deficiency co-treated with Folic Acid deficiency] results in increased methylation of IFT57 gene (PMID 20938992)
- [1,2-Dimethylhydrazine co-treated with Folic Acid] results in increased expression of IFT80 mRNA (PMID 22206623)
- [1,2-Dimethylhydrazine co-treated with Folic Acid] results in decreased expression of IGDCC4 mRNA (PMID 22206623)
- [Methionine deficiency co-treated with Choline deficiency co-treated with Folic Acid deficiency] results in increased expression of IGDCC4 mRNA (PMID 20938992)
- Folic Acid inhibits the reaction [1,2-Dimethylhydrazine results in decreased expression of IGF1R mRNA] (PMID 22206623)
- [Methionine deficiency co-treated with Choline deficiency co-treated with Folic Acid deficiency] results in increased expression of IGF2 mRNA (PMID 20938992)
- [Methionine deficiency co-treated with Choline deficiency co-treated with Folic Acid deficiency] results in increased methylation of IGF2 gene (PMID 20938992)
- [Methionine deficiency co-treated with Choline deficiency co-treated with Folic Acid deficiency] results in decreased methylation of and results in increased expression of IGF2BP2 (PMID 20938992)
- [Methionine deficiency co-treated with Choline deficiency co-treated with Folic Acid deficiency] results in decreased methylation of IGF2BP2 gene (PMID 20938992)
- [Methionine deficiency co-treated with Choline deficiency co-treated with Folic Acid deficiency] results in increased expression of IGF2BP2 mRNA (PMID 20938992)
- [1,2-Dimethylhydrazine co-treated with Folic Acid] results in decreased expression of IGF2R mRNA (PMID 22206623)
- [Folic Acid co-treated with sodium arsenite] results in increased methylation of IGF2R mRNA (PMID 22959928)
- [Methionine deficiency co-treated with Choline deficiency co-treated with Folic Acid deficiency] results in increased expression of IGFBP1 mRNA (PMID 20938992)
- [1,2-Dimethylhydrazine co-treated with Folic Acid] results in increased expression of IGFBP5 mRNA (PMID 22206623)
- [1,2-Dimethylhydrazine co-treated with Folic Acid] results in decreased expression of IGK-V1 mRNA (PMID 22206623)
- [1,2-Dimethylhydrazine co-treated with Folic Acid] results in decreased expression of IGKV4-53 mRNA (PMID 22206623)
- [Methionine deficiency co-treated with Choline deficiency co-treated with Folic Acid deficiency] results in increased expression of IGSF1 mRNA (PMID 20938992)
- [Methionine deficiency co-treated with Choline deficiency co-treated with Folic Acid deficiency] results in increased expression of IGSF11 mRNA (PMID 20938992)
- [Methionine deficiency co-treated with Choline deficiency co-treated with Folic Acid deficiency] results in increased methylation of IGSF21 gene (PMID 20938992)
- [Methionine deficiency co-treated with Choline deficiency co-treated with Folic Acid deficiency] results in increased expression of IGSF6 mRNA (PMID 20938992)
- [1,2-Dimethylhydrazine co-treated with Folic Acid] results in decreased expression of IGSF8 mRNA (PMID 22206623)
- [Methionine deficiency co-treated with Choline deficiency co-treated with Folic Acid deficiency] results in decreased methylation of IGSF8 gene (PMID 20938992)
- [Methionine deficiency co-treated with Choline deficiency co-treated with Folic Acid deficiency] results in increased expression of IGSF9 mRNA (PMID 20938992)
- [Methionine deficiency co-treated with Choline deficiency co-treated with Folic Acid deficiency] results in increased expression of IHH mRNA (PMID 20938992)
- [1,2-Dimethylhydrazine co-treated with Folic Acid] results in decreased expression of IK mRNA (PMID 22206623)
- [1,2-Dimethylhydrazine co-treated with Folic Acid] results in decreased expression of IKBIP mRNA (PMID 22206623)
- Folic Acid inhibits the reaction [1,2-Dimethylhydrazine results in increased expression of IKBKB mRNA] (PMID 22206623)
- Folic Acid inhibits the reaction [sodium arsenite results in decreased expression of IL10 protein] (PMID 39720976)
- Folic Acid promotes the reaction [lipopolysaccharide, E coli O55-B5 results in increased secretion of IL10 protein] (PMID 27738387)
- SB 203580 inhibits the reaction [Folic Acid promotes the reaction [lipopolysaccharide, E coli O55-B5 results in increased secretion of IL10 protein]] (PMID 27738387)
- SB 203580 inhibits the reaction [Folic Acid results in increased secretion of IL10 protein] (PMID 27738387)
- [Methionine deficiency co-treated with Choline deficiency co-treated with Folic Acid deficiency] results in decreased methylation of IL10RA gene (PMID 20938992)
- [1,2-Dimethylhydrazine co-treated with Folic Acid] results in decreased expression of IL10RB mRNA (PMID 22206623)
- [Methionine deficiency co-treated with Choline deficiency co-treated with Folic Acid deficiency] results in increased expression of IL10RB mRNA (PMID 20938992)
- [Methionine deficiency co-treated with Choline deficiency co-treated with Folic Acid deficiency] results in increased expression of IL12B mRNA (PMID 20938992)
- [Methionine deficiency co-treated with Choline deficiency co-treated with Folic Acid deficiency] results in increased methylation of IL12RB1 gene (PMID 20938992)
- [Methionine deficiency co-treated with Choline deficiency co-treated with Folic Acid deficiency] results in decreased methylation of IL13RA1 gene (PMID 20938992)
- [Methionine deficiency co-treated with Choline deficiency co-treated with Folic Acid deficiency] results in increased methylation of IL17RB gene (PMID 20938992)
- Folic Acid inhibits the reaction [1,2-Dimethylhydrazine results in increased expression of IL17RC mRNA] (PMID 22206623)
- [Methionine deficiency co-treated with Choline deficiency co-treated with Folic Acid deficiency] results in increased expression of IL17RE mRNA (PMID 20938992)
- [1,2-Dimethylhydrazine co-treated with Folic Acid] results in decreased expression of IL18 mRNA (PMID 22206623)
- nilotinib inhibits the reaction [Folic Acid results in increased expression of IL18 protein] (PMID 31593741)
- Trimetazidine inhibits the reaction [Folic Acid results in increased expression of IL18 protein] (PMID 35191561)
- Folic Acid inhibits the reaction [lipopolysaccharide, E coli O55-B5 results in increased expression of IL1B mRNA] (PMID 27738387)
- Folic Acid inhibits the reaction [lipopolysaccharide, E coli O55-B5 results in increased secretion of IL1B protein] (PMID 27738387)
- Folic Acid inhibits the reaction [Lipopolysaccharides results in increased expression of IL1B] (PMID 24177262)
- Folic Acid inhibits the reaction [Lipopolysaccharides results in increased expression of IL1B mRNA] (PMID 21528358)
- Folic Acid inhibits the reaction [Lipopolysaccharides results in increased secretion of IL1B protein] (PMID 21528358)
- Folic Acid inhibits the reaction [sodium arsenite results in increased expression of IL1B protein] (PMID 39720976)
- nilotinib inhibits the reaction [Folic Acid results in increased expression of IL1B protein] (PMID 31593741)
- PYCARD protein affects the reaction [Folic Acid deficiency results in increased expression of IL1B protein] (PMID 22647887)
- [1,2-Dimethylhydrazine co-treated with Folic Acid] results in decreased expression of IL1R1 mRNA (PMID 22206623)
- [Methionine deficiency co-treated with Choline deficiency co-treated with Folic Acid deficiency] results in increased expression of IL1R2 mRNA (PMID 20938992)
- [Methionine deficiency co-treated with Choline deficiency co-treated with Folic Acid deficiency] results in decreased methylation of IL1RAPL2 gene (PMID 20938992)
- [Methionine deficiency co-treated with Choline deficiency co-treated with Folic Acid deficiency] results in increased methylation of IL1RL2 gene (PMID 20938992)
- [Choline deficiency co-treated with Folic Acid deficiency co-treated with Methionine deficiency] results in increased expression of IL1RN mRNA (PMID 29127188)
- [Methionine deficiency co-treated with Choline deficiency co-treated with Folic Acid deficiency] results in increased expression of IL1RN mRNA (PMID 20938992)
- [Methionine deficiency co-treated with Choline deficiency co-treated with Folic Acid deficiency] results in increased expression of IL20RB mRNA (PMID 20938992)
- [1,2-Dimethylhydrazine co-treated with Folic Acid] results in increased expression of IL4I1 mRNA (PMID 22206623)
- [Methionine deficiency co-treated with Choline deficiency co-treated with Folic Acid deficiency] results in decreased methylation of IL4I1 gene (PMID 20938992)
- Folic Acid inhibits the reaction [1,2-Dimethylhydrazine results in increased expression of IL4RA mRNA] (PMID 22206623)
- [Methionine deficiency co-treated with Choline deficiency co-treated with Folic Acid deficiency] results in increased methylation of IL4RA gene (PMID 20938992)
- Folic Acid inhibits the reaction [Dietary Fats results in increased expression of IL6 protein] (PMID 29986310)
- Folic Acid inhibits the reaction [Lipopolysaccharides results in increased expression of IL6] (PMID 24177262)
- Nicorandil inhibits the reaction [Folic Acid results in increased expression of IL6 protein] (PMID 33404076)
- [Methionine deficiency co-treated with Choline deficiency co-treated with Folic Acid deficiency] results in decreased expression of IL6RA mRNA (PMID 20938992)
- [Methionine deficiency co-treated with Choline deficiency co-treated with Folic Acid deficiency] results in increased expression of IL7R mRNA (PMID 20938992)
- [Methionine deficiency co-treated with Choline deficiency co-treated with Folic Acid deficiency] results in increased expression of ILDR1 mRNA (PMID 20938992)
- Folic Acid inhibits the reaction [1,2-Dimethylhydrazine results in increased expression of ILF2 mRNA] (PMID 22206623)
- [1,2-Dimethylhydrazine co-treated with Folic Acid] results in increased expression of ILF3 mRNA (PMID 22206623)
- [Methionine deficiency co-treated with Choline deficiency co-treated with Folic Acid deficiency] results in decreased methylation of ILF3 gene (PMID 20938992)
- [1,2-Dimethylhydrazine co-treated with Folic Acid] results in decreased expression of ILRUN mRNA (PMID 22206623)
- [1,2-Dimethylhydrazine co-treated with Folic Acid] results in decreased expression of IMMP1L mRNA (PMID 22206623)
- [1,2-Dimethylhydrazine co-treated with Folic Acid] results in decreased expression of IMMT mRNA (PMID 22206623)
- [Methionine deficiency co-treated with Choline deficiency co-treated with Folic Acid deficiency] results in decreased expression of IMPA1 mRNA (PMID 20938992)
- [1,2-Dimethylhydrazine co-treated with Folic Acid] results in decreased expression of IMPA2 mRNA (PMID 22206623)
- [1,2-Dimethylhydrazine co-treated with Folic Acid] results in decreased expression of IMPACT mRNA (PMID 22206623)
- [Methionine deficiency co-treated with Choline deficiency co-treated with Folic Acid deficiency] results in decreased methylation of IMPDH1 gene (PMID 20938992)
- Folic Acid inhibits the reaction [1,2-Dimethylhydrazine results in increased expression of IMPDH2 mRNA] (PMID 22206623)
- [1,2-Dimethylhydrazine co-treated with Folic Acid] results in increased expression of INAVA mRNA (PMID 22206623)
- Folic Acid inhibits the reaction [1,2-Dimethylhydrazine results in increased expression of INCENP mRNA] (PMID 22206623)
- [Methionine deficiency co-treated with Choline deficiency co-treated with Folic Acid deficiency] results in increased expression of INCENP mRNA (PMID 20938992)
- Folic Acid inhibits the reaction [1,2-Dimethylhydrazine results in increased expression of ING1 mRNA] (PMID 22206623)
- [Methionine deficiency co-treated with Choline deficiency co-treated with Folic Acid deficiency] results in increased methylation of ING1 gene (PMID 20938992)
- [Methionine deficiency co-treated with Choline deficiency co-treated with Folic Acid deficiency] results in decreased methylation of ING2 gene (PMID 20938992)
- [1,2-Dimethylhydrazine co-treated with Folic Acid] results in increased expression of ING4 mRNA (PMID 22206623)
- [Choline deficiency co-treated with Folic Acid deficiency co-treated with Methionine deficiency] results in increased expression of INHBB mRNA (PMID 29127188)
- [Methionine deficiency co-treated with Choline deficiency co-treated with Folic Acid deficiency] results in increased expression of INHBB mRNA (PMID 20938992)
- [Methionine deficiency co-treated with Choline deficiency co-treated with Folic Acid deficiency] results in decreased methylation of INO80 gene (PMID 20938992)
- [Methionine deficiency co-treated with Choline deficiency co-treated with Folic Acid deficiency] results in decreased methylation of INPP5A gene (PMID 20938992)
- [1,2-Dimethylhydrazine co-treated with Folic Acid] results in decreased expression of INPP5B mRNA (PMID 22206623)
- [Methionine deficiency co-treated with Choline deficiency co-treated with Folic Acid deficiency] results in increased expression of INPP5D mRNA (PMID 20938992)
- [Methionine deficiency co-treated with Choline deficiency co-treated with Folic Acid deficiency] results in decreased methylation of INPPL1 gene (PMID 20938992)
- [Folic Acid co-treated with INS protein co-treated with TF protein co-treated with Sodium Selenite] results in increased expression of RUNX2 mRNA (PMID 32324263)
- [Folic Acid co-treated with INS protein co-treated with TF protein co-treated with Sodium Selenite] results in increased expression of RUNX2 protein (PMID 32324263)
- [Folic Acid co-treated with INS protein co-treated with TF protein co-treated with Sodium Selenite] results in increased expression of SMAD2 mRNA (PMID 32324263)
- [Folic Acid co-treated with INS protein co-treated with TF protein co-treated with Sodium Selenite] results in increased expression of SMAD3 mRNA (PMID 32324263)
- [Folic Acid co-treated with INS protein co-treated with TF protein co-treated with Sodium Selenite] results in increased expression of SOX9 mRNA (PMID 32324263)
- [Folic Acid co-treated with INS protein co-treated with TF protein co-treated with Sodium Selenite] results in increased expression of SP7 protein (PMID 32324263)
- [1,2-Dimethylhydrazine co-treated with Folic Acid] results in decreased expression of INSIG2 mRNA (PMID 22206623)
- [1,2-Dimethylhydrazine co-treated with Folic Acid] results in decreased expression of INSL6 mRNA (PMID 22206623)
- [Methionine deficiency co-treated with Choline deficiency co-treated with Folic Acid deficiency] results in increased expression of INSL6 mRNA (PMID 20938992)
- [Methionine deficiency co-treated with Choline deficiency co-treated with Folic Acid deficiency] results in decreased methylation of INSM1 gene (PMID 20938992)
- [Methionine deficiency co-treated with Choline deficiency co-treated with Folic Acid deficiency] results in decreased methylation of INSM2 gene (PMID 20938992)
- [Methionine deficiency co-treated with Choline deficiency co-treated with Folic Acid deficiency] results in increased methylation of INSRR gene (PMID 20938992)
- Folic Acid inhibits the reaction [1,2-Dimethylhydrazine results in increased expression of INTS1 mRNA] (PMID 22206623)
- [Methionine deficiency co-treated with Choline deficiency co-treated with Folic Acid deficiency] results in decreased methylation of INTS1 gene (PMID 20938992)
- [1,2-Dimethylhydrazine co-treated with Folic Acid] results in decreased expression of INTS11 mRNA (PMID 22206623)
- [1,2-Dimethylhydrazine co-treated with Folic Acid] results in decreased expression of INTS13 mRNA (PMID 22206623)
- [1,2-Dimethylhydrazine co-treated with Folic Acid] results in decreased expression of INTS14 mRNA (PMID 22206623)
- [Methionine deficiency co-treated with Choline deficiency co-treated with Folic Acid deficiency] results in decreased expression of INTS6 mRNA (PMID 20938992)
- [Methionine deficiency co-treated with Choline deficiency co-treated with Folic Acid deficiency] results in decreased methylation of INTS6 gene (PMID 20938992)
- [1,2-Dimethylhydrazine co-treated with Folic Acid] results in increased expression of INTS6L mRNA (PMID 22206623)
